Pyrogallol
Homo sapiens, Comparative Toxicogenomics Database, MeSH D011748

Pyrogallol results in increased activity of protein:
- CASP3, CASP8 (PMID 19000662)

Pyrogallol results in decreased expression of protein:
- CAT (PMID 20191265)

Pyrogallol affects the localization of protein:
- CYCS (PMID 19000662)

Pyrogallol results in decreased expression of mRNA:
- NFE2L2 (PMID 31967339)

Pyrogallol results in increased expression of protein:
- TP53 (PMID 20191265)

Interactions in context:
- [Copper binds to APP protein alternative form] which results in increased oxidation of Pyrogallol (PMID 15699049)
- Hydrogen Peroxide promotes the reaction [[Copper binds to APP protein alternative form] which results in increased oxidation of Pyrogallol] (PMID 15699049)
- 2-(2-amino-3-methoxyphenyl)-4H-1-benzopyran-4-one inhibits the reaction [Pyrogallol results in increased activity of CASP3 protein] (PMID 20191265)
- benzyloxycarbonyl-valyl-alanyl-aspartic acid inhibits the reaction [Pyrogallol results in increased activity of CASP3 protein] (PMID 19000662)
- SB 203580 inhibits the reaction [Pyrogallol results in increased activity of CASP3 protein] (PMID 20191265)
- 2-(2-amino-3-methoxyphenyl)-4H-1-benzopyran-4-one promotes the reaction [Pyrogallol results in decreased expression of CAT protein] (PMID 20191265)
- pyrazolanthrone promotes the reaction [Pyrogallol results in decreased expression of CAT protein] (PMID 20191265)
- SB 203580 promotes the reaction [Pyrogallol results in decreased expression of CAT protein] (PMID 20191265)
- COMT protein results in increased methylation of Pyrogallol (PMID 11160877)
- Pyrogallol inhibits the reaction [SNCA protein binds to SNCA protein] (PMID 20150427)
- pyrazolanthrone inhibits the reaction [Pyrogallol results in increased expression of TP53 protein] (PMID 20191265)
- SB 203580 inhibits the reaction [Pyrogallol results in increased expression of TP53 protein] (PMID 20191265)

Effects on cell and tissue processes:
- Acetylcysteine inhibits the reaction [Pyrogallol results in increased apoptotic process], in HeLa Cells (PMID 18506365)
- Pyrogallol results in increased apoptotic process, in HeLa Cells (PMID 18506365)
- Pyrogallol results in increased cell death, in Keratinocytes, Cells, Cultured (PMID 38598786)
- [aristolochic acid I affects cellular metabolic process] which results in increased abundance of Pyrogallol, in Kidney, Cell Line (PMID 33212167)
- Pyrogallol results in increased cornification, in Keratinocytes, Cells, Cultured (PMID 38598786)
- [bisphenol F affects metabolic process] which affects the abundance of Pyrogallol, in Colon (PMID 34774955)
